Increase, Oxidative Stress leads to Elevated mitochondrial ROS and dysfunction
Key event relationship 3690, AOP-Wiki
Upstream event: Increase, Oxidative Stress
Downstream event: Elevated mitochondrial ROS and dysfunction

Part of:
- organic UV filter and its Photoproducts reproductive toxicity pathways (AOP 616)